unm_swuv42a (ZFIN:ZDB-GENE-150729-3)
GO-CAM causal activity model. Organism: Danio rerio.

Annotated activities:
- ZDB-GENE-150729-3 acts causally upstream of or within digestive tract development [mutant phenotype: PMID 25824031]